Organism: Pseudomonas aeruginosa PAO1
Location: Unknown
General function: response to stimulus, pyoverdine biosynthetic process, pyoverdine biosynthetic process, pyoverdine biosynthetic process, pyoverdine biosynthetic process, pyoverdine biosynthetic process
Specific function: monophenol monooxygenase activity

## Gene Ontology
Function: monophenol monooxygenase activity
Process: response to stimulus; pyoverdine biosynthetic process; pyoverdine biosynthetic process; pyoverdine biosynthetic process; pyoverdine biosynthetic process; pyoverdine biosynthetic process

Protein: PvdP (pvdP, PA2392)